Curated chemical-gene interactions, Comparative Toxicogenomics Database
Organism: Mus musculus

The compound results in decreased expression of protein:
- Slc6a3 (PMID 15019086)

Compound: Aroclor 1016 (MeSH C027386)
